Drug: Metacresol (USP)
KEGG drug D04951
Also called: m-Cresol

## Properties
Formula: C7H8O
Exact mass: 108.0575
Mol weight: 108.14

## Efficacy
Antifungal, Antiseptic (topical)

## Comment
Same as: C01467

## Cross-references
CAS: 108-39-4
PubChem: 47206697
PDB-CCD: CRS[PDBj]
LigandBox: D04951
NIKKAJI: J1.186J
